EC 3.4.19.3: pyroglutamyl-peptidase I

Other names: 5-oxoprolyl-peptidase; PYRase; pyroglutamyl aminopeptidase; pyrrolidone-carboxylate peptidase; pyrrolidone carboxyl peptidase
Class: Hydrolases (EC 3.-.-.-) > Acting on peptide bonds (peptidases) (EC 3.4.-.-) > Omega peptidases (EC 3.4.19.-)
Reaction catalysed:
- Release of an N-terminal pyroglutamyl group from a polypeptide, the second amino acid generally not being Pro
Comments:
- Removes 5-oxoproline from various penultimate amino acid residues except L-proline.
- Inhibited by thiol-blocking reagents.
- Belongs to peptidase family C15.
- Formerly EC 3.4.11.8.

Swiss-Prot proteins (149 in 144 organisms):
- Aliivibrio fischeri (strain ATCC 700601 / ES114) (Vibrio fischeri): pcp (Q5E531)
- Aliivibrio fischeri (strain MJ11) (Vibrio fischeri): pcp (B5FEA5)
- Alkaliphilus oremlandii (strain OhILAs) (Clostridium oremlandii (strain OhILAs)): pcp (A8MJA9)
- Bacillus amyloliquefaciens (Bacillus velezensis): pcp (P46107)
- Bacillus anthracis: pcp (Q81NT5)
- Bacillus anthracis (strain A0248): pcp (C3P0R7)
- Bacillus anthracis (strain CDC 684 / NRRL 3495): pcp (C3LDV2)
- Bacillus cereus (strain 03BB102): pcp (C1F026)
- Bacillus cereus (strain AH187): pcp (B7HVU3)
- Bacillus cereus (strain AH820): pcp (B7JDC3)
- Bacillus cereus (strain ATCC 10987 / NRS 248): pcp (Q735N6)
- Bacillus cereus (strain ATCC 14579 / DSM 31 / CCUG 7414 / JCM 2152 / NBRC 15305 / NCIMB 9373 / NCTC 2599 / NRRL B-3711): pcp (Q81BT3)
- Bacillus cereus (strain B4264): pcp (B7H8H3)
- Bacillus cereus (strain G9842): pcp (B7IMH6)
- Bacillus cereus (strain Q1): pcp (B9J587)
- Bacillus cereus (strain ZK / E33L): pcp (Q639M5)
- Bacillus cytotoxicus (strain DSM 22905 / CIP 110041 / 391-98 / NVH 391-98): pcp (A7GQB6)
- Bacillus licheniformis (strain ATCC 14580 / DSM 13 / JCM 2505 / CCUG 7422 / NBRC 12200 / NCIMB 9375 / NCTC 10341 / NRRL NRS-1264 / Gibson 46): pcp (Q65FR5)
- Bacillus mycoides (strain KBAB4) (Bacillus weihenstephanensis): pcp (A9VKA7)
- Bacillus subtilis (strain 168): pcp (P28618)
- Bacillus thuringiensis (strain Al Hakam): pcp (A0RFP3)
- Bacillus thuringiensis subsp. konkukian (strain 97-27): pcp (Q6HH08)
- Bacillus velezensis (strain DSM 23117 / BGSC 10A6 / LMG 26770 / FZB42) (Bacillus amyloliquefaciens subsp. plantarum): pcp (A7Z119)
- Brachyspira hyodysenteriae (strain ATCC 49526 / WA1): pcp (C0QXM0)
- Brevibacillus brevis (strain 47 / JCM 6285 / NBRC 100599): pcp (C0ZCX0)
- Caldanaerobacter subterraneus subsp. tengcongensis (strain DSM 15242 / JCM 11007 / NBRC 100824 / MB4) (Thermoanaerobacter tengcongensis): pcp1 (Q8RBX8), pcp2 (Q8R9J6)
- Chromobacterium violaceum (strain ATCC 12472 / DSM 30191 / JCM 1249 / CCUG 213 / NBRC 12614 / NCIMB 9131 / NCTC 9757 / MK): pcp (Q7NT84)
- Citrobacter koseri (strain ATCC BAA-895 / CDC 4225-83 / SGSC4696): pcp (A8AJA6)
- Clavibacter michiganensis subsp. michiganensis (strain NCPPB 382): pcp (A5CM68)
- Clostridioides difficile (strain 630) (Peptoclostridium difficile): pcp (Q186N3)
- Clostridium botulinum (strain Alaska E43 / Type E3): pcp (B2UZU4)
- Clostridium botulinum (strain Eklund 17B / Type B): pcp (B2TK93)
- Clostridium perfringens (strain 13 / Type A): pcp (Q8XKH1)
- Clostridium perfringens (strain ATCC 13124 / DSM 756 / JCM 1290 / NCIMB 6125 / NCTC 8237 / Type A): pcp (Q0TQH4)
- Clostridium perfringens (strain SM101 / Type A): pcp (Q0ST25)
- Coprothermobacter proteolyticus (strain ATCC 35245 / DSM 5265 / OCM 4 / BT): pcp (B5Y5X6)
- Cupriavidus necator (strain ATCC 17699 / DSM 428 / KCTC 22496 / NCIMB 10442 / H16 / Stanier 337) (Ralstonia eutropha): pcp (Q0KFE0)
- Cupriavidus pinatubonensis (strain JMP 134 / LMG 1197) (Cupriavidus necator (strain JMP 134)): pcp (Q477F9)
- Cupriavidus taiwanensis (strain DSM 17343 / BCRC 17206 / CCUG 44338 / CIP 107171 / LMG 19424 / R1) (Ralstonia taiwanensis (strain LMG 19424)): pcp (B2AG45)
- Deinococcus radiodurans (strain ATCC 13939 / DSM 20539 / JCM 16871 / CCUG 27074 / LMG 4051 / NBRC 15346 / NCIMB 9279 / VKM B-1422 / R1): pcp (Q9RX25)
- Enterobacter sp. (strain 638): pcp (A4W870)
- Enterococcus faecalis (strain ATCC 700802 / V583): pcp (Q838N8)
- Erwinia tasmaniensis (strain DSM 17950 / CFBP 7177 / CIP 109463 / NCPPB 4357 / Et1/99): pcp (B2VBP1)
- Escherichia fergusonii (strain ATCC 35469 / DSM 13698 / CCUG 18766 / IAM 14443 / JCM 21226 / LMG 7866 / NBRC 102419 / NCTC 12128 / CDC 0568-73): pcp (B7LKQ5)
- Finegoldia magna (strain ATCC 29328 / DSM 20472 / WAL 2508) (Peptostreptococcus magnus): pcp (B0S415)
- Fusobacterium nucleatum subsp. nucleatum (strain ATCC 25586 / DSM 15643 / BCRC 10681 / CIP 101130 / JCM 8532 / KCTC 2640 / LMG 13131 / VPI 4355): pcp (Q8RI83)
- Gloeobacter violaceus (strain ATCC 29082 / PCC 7421): pcp (Q7NHX6)
- Halalkalibacterium halodurans (strain ATCC BAA-125 / DSM 18197 / FERM 7344 / JCM 9153 / C-125) (Bacillus halodurans): pcp (Q9K6U4)
- Homo sapiens (Human): PGPEP1 (Q9NXJ5)
- Klebsiella variicola (strain 342) (Klebsiella pneumoniae): pcp (B5XZE0)
- Lacticaseibacillus casei (strain BL23) (Lactobacillus casei): pcp (B3W7M8)
- Lacticaseibacillus paracasei (strain ATCC 334 / BCRC 17002 / CCUG 31169 / CIP 107868 / KCTC 3260 / NRRL B-441) (Lactobacillus paracasei): pcp (Q03CK3)
- Lactobacillus acidophilus (strain ATCC 700396 / NCK56 / N2 / NCFM): pcp (Q5FMJ2)
- Lactobacillus gasseri (strain ATCC 33323 / DSM 20243 / BCRC 14619 / CIP 102991 / JCM 1131 / KCTC 3163 / NCIMB 11718 / NCTC 13722 / AM63): pcp (Q040L6)
- Lactobacillus helveticus (strain DPC 4571): pcp (A8YX24)
- Lactobacillus johnsonii (strain CNCM I-12250 / La1 / NCC 533): pcp (Q74HE9)
- Lactococcus lactis subsp. cremoris (strain MG1363): pcp (O87765)
- Levilactobacillus brevis (strain ATCC 367 / BCRC 12310 / CIP 105137 / JCM 1170 / LMG 11437 / NCIMB 947 / NCTC 947) (Lactobacillus brevis): pcp (Q03P20)
- Lysinibacillus sphaericus (strain C3-41): pcp (B1HUY7)
- Mus musculus (Mouse): Pgpep1 (Q9ESW8)
- Mycobacterium bovis (strain ATCC BAA-935 / AF2122/97): pcp (P0A5R5)
- Mycobacterium bovis (strain BCG / Pasteur 1173P2): pcp (A1KFE2)
- Mycobacterium bovis (strain BCG / Tokyo 172 / ATCC 35737 / TMC 1019): pcp (C1AJZ7)
- Mycobacterium marinum (strain ATCC BAA-535 / M): pcp (B2HP18)
- Mycobacterium tuberculosis (strain ATCC 25177 / H37Ra): pcp (A5TZ46)
- Mycobacterium tuberculosis (strain ATCC 25618 / H37Rv): pcp (P9WIJ5)
- Mycobacterium tuberculosis (strain CDC 1551 / Oshkosh): pcp (P9WIJ4)
- Oceanobacillus iheyensis (strain DSM 14371 / CIP 107618 / JCM 11309 / KCTC 3954 / HTE831): pcp (Q8ENE4)
- Pectobacterium atrosepticum (strain SCRI 1043 / ATCC BAA-672) (Erwinia carotovora subsp. atroseptica): pcp (Q6D7H1)
- Pectobacterium carotovorum subsp. carotovorum (strain PC1): pcp (C6DCC7)
- Photorhabdus laumondii subsp. laumondii (strain DSM 15139 / CIP 105565 / TT01) (Photorhabdus luminescens subsp. laumondii): pcp1 (Q7MAZ1), pcp2 (Q7MZ76)
- Pseudomonas fluorescens: pcp (P42673)
- Pseudomonas fluorescens (strain SBW25): pcp (C3JZR3)
- Pyrococcus abyssi (strain GE5 / Orsay): pcp (Q9UYQ9)
- Pyrococcus furiosus (strain ATCC 43587 / DSM 3638 / JCM 8422 / Vc1): pcp (O73944)
- Pyrococcus horikoshii (strain ATCC 700860 / DSM 12428 / JCM 9974 / NBRC 100139 / OT-3): pcp (O58321)
- Ralstonia nicotianae (strain ATCC BAA-1114 / GMI1000) (Ralstonia solanacearum): pcp1 (Q8XXE9), pcp2 (Q8XT56)
- Rattus norvegicus (Rat): Pgpep1 (Q76IC5)
- Saccharolobus islandicus (strain L.S.2.15 / Lassen #1) (Sulfolobus islandicus): pcp (C3MP49)
- Saccharolobus islandicus (strain M.16.27) (Sulfolobus islandicus): pcp (C3N2L8)
- Saccharolobus islandicus (strain M.16.4 / Kamchatka #3) (Sulfolobus islandicus): pcp (C4KEG7)
- Saccharolobus islandicus (strain Y.G.57.14 / Yellowstone #1) (Sulfolobus islandicus): pcp (C3NAL6)
- Saccharolobus islandicus (strain Y.N.15.51 / Yellowstone #2) (Sulfolobus islandicus): pcp (C3NL04)
- Saccharolobus solfataricus (strain ATCC 35092 / DSM 1617 / JCM 11322 / P2) (Sulfolobus solfataricus): pcp1 (P58201), pcp2 (P58202)
- Staphylococcus aureus: pcp (Q53596)
- Staphylococcus aureus (strain COL): pcp (Q5HCK7)
- Staphylococcus aureus (strain JH1): pcp (A6U575)
- Staphylococcus aureus (strain JH9): pcp (A5IWB7)
- Staphylococcus aureus (strain MRSA252): pcp (Q6GDB4)
- Staphylococcus aureus (strain MSSA476): pcp (Q6G5Y4)
- Staphylococcus aureus (strain MW2): pcp (Q8NUH2)
- Staphylococcus aureus (strain Mu3 / ATCC 700698): pcp (A7X782)
- Staphylococcus aureus (strain Mu50 / ATCC 700699): pcp (P65676)
- Staphylococcus aureus (strain N315): pcp (P65677)
- Staphylococcus aureus (strain NCTC 8325 / PS 47): pcp (Q2FUS6)
- Staphylococcus aureus (strain Newman): pcp (A6QKH8)
- Staphylococcus aureus (strain USA300 / TCH1516): pcp (A8Z5J1)
- Staphylococcus aureus (strain USA300): pcp (Q2FDH1)
- Staphylococcus aureus (strain bovine RF122 / ET3-1): pcp (Q2YZA2)
- Staphylococcus carnosus (strain TM300): pcp (B9DND6)
- Staphylococcus haemolyticus (strain JCSC1435): pcp (Q4L9S3)
- Staphylococcus saprophyticus subsp. saprophyticus (strain ATCC 15305 / DSM 20229 / NCIMB 8711 / NCTC 7292 / S-41): pcp (Q4A002)
- Streptococcus pneumoniae (strain 70585): pcp (C1C6J3)
- Streptococcus pneumoniae (strain ATCC BAA-255 / R6): pcp1 (P65679)
- Streptococcus pneumoniae (strain Hungary19A-6): pcp (B1IB28)
- Streptococcus pneumoniae serotype 2 (strain D39 / NCTC 7466): pcp (Q04L55)
- Streptococcus pneumoniae serotype 4 (strain ATCC BAA-334 / TIGR4): pcp1 (P65678), pcp2 (Q97NG9)
- Streptococcus pyogenes serotype M1: pcp (P68896)
- Streptococcus pyogenes serotype M12 (strain MGAS2096): pcp (Q1JD20)
- Streptococcus pyogenes serotype M12 (strain MGAS9429): pcp (Q1JMZ5)
- Streptococcus pyogenes serotype M18 (strain MGAS8232): pcp (Q8P243)
- Streptococcus pyogenes serotype M2 (strain MGAS10270): pcp (Q1JI40)
- Streptococcus pyogenes serotype M28 (strain MGAS6180): pcp (Q48UT7)
- Streptococcus pyogenes serotype M3 (strain ATCC BAA-595 / MGAS315): pcp (P0DC94)
- Streptococcus pyogenes serotype M3 (strain SSI-1): pcp (P0DC95)
- Streptococcus pyogenes serotype M4 (strain MGAS10750): pcp (Q1J7Y1)
- Streptococcus pyogenes serotype M49 (strain NZ131): pcp (B5XK96)
- Streptococcus pyogenes serotype M5 (strain Manfredo): pcp (A2RFZ5)
- Streptococcus pyogenes serotype M6 (strain ATCC BAA-946 / MGAS10394): pcp (Q5XDD4)
- Streptococcus suis (strain 05ZYH33): pcp (A4VUH1)
- Streptococcus suis (strain 98HAH33): pcp (A4W0R4)
- Streptomyces coelicolor (strain ATCC BAA-471 / A3(2) / M145): pcp (Q9RL48)
- Thermoanaerobacter pseudethanolicus (strain ATCC 33223 / 39E) (Clostridium thermohydrosulfuricum): pcp (B0K8Z7)
- Thermoanaerobacter sp. (strain X514): pcp (B0K0D9)
- Thermococcus kodakarensis (strain ATCC BAA-918 / JCM 12380 / KOD1) (Pyrococcus kodakaraensis (strain KOD1)): pcp (Q5JEL5)
- Thermococcus litoralis (strain ATCC 51850 / DSM 5473 / JCM 8560 / NS-C): pcp (O07883)
- Thermococcus onnurineus (strain NA1): pcp (B6YUJ5)
- Thermosipho africanus (strain TCF52B): pcp (B7IEE2)
- Thermosipho melanesiensis (strain DSM 12029 / CIP 104789 / BI429): pcp (A6LL24)
- Treponema denticola (strain ATCC 35405 / DSM 14222 / CIP 103919 / JCM 8153 / KCTC 15104): pcp (Q73RB6)
- Vibrio campbellii (strain ATCC BAA-1116): pcp (A7N3R7)
- Vibrio parahaemolyticus serotype O3:K6 (strain RIMD 2210633): pcp (Q87IL9)
- Vibrio vulnificus (strain CMCP6): pcp (Q8D4N5)
- Vibrio vulnificus (strain YJ016): pcp (Q7MG84)
- Yersinia enterocolitica serotype O:8 / biotype 1B (strain NCTC 13174 / 8081): pcp (A1JR34)
- Yersinia pestis: pcp (Q8ZD86)
- Yersinia pestis (strain Pestoides F): pcp (A4TKZ3)
- Yersinia pestis bv. Antiqua (strain Angola): pcp (A9R3Y5)
- Yersinia pestis bv. Antiqua (strain Antiqua): pcp (Q1C571)
- Yersinia pestis bv. Antiqua (strain Nepal516): pcp (Q1CKF9)
- Yersinia pseudotuberculosis serotype I (strain IP32953): pcp (Q667T6)
- Yersinia pseudotuberculosis serotype IB (strain PB1/+): pcp (B2KA64)
- Yersinia pseudotuberculosis serotype O:1b (strain IP 31758): pcp (A7FFS3)
- Yersinia pseudotuberculosis serotype O:3 (strain YPIII): pcp (B1JRB0)
